Type: protein
Organism: Homo sapiens

Targets:
[this protein] up-regulates Neurite_outgrowth (phenotype). PMID 24659894
[this protein] up-regulates the activity of NOTCH (protein family) by binding. PMID 20696709
[this protein] up-regulates the activity of NOTCH1 by binding. PMID 20696709

Regulator: SDC3
Identifier: O75056
Protein name: Syndecan-3